MNXR160430: Phosphatidyl cholinephospho lipaseC(C16:0,C18:1)

Reaction: Diacylglycerol(plasmodium,C16:0,C18:1) (MNXM1092765) + phosphocholine (MNXM229) = Phosphatidyl choline(plasmodium,C16:0,C18:1) (MNXM1093827) + H2O (WATER)
Not balanced or not checked.

The same reaction in each source database:
- BiGG PCPLC_16_0_18_1 (Phosphatidyl cholinephospho lipaseC(C16:0,C18:1)): H+ + Choline phosphate C5H13NO4P + Diacylglycerol(plasmodium,C16:0,C18:1) = H2O H2O + Phosphatidyl choline(plasmodium,C16:0,C18:1)
